Reaction: aflatoxin B1 C(6a)-monoaldehyde (MNXM10642) = Aflatoxin B1 dialdehyde (MNXM735521)
Not balanced or not checked.
Compounds:
- aflatoxin B1 C(6a)-monoaldehyde (MNXM10642; chebi:233587), C17H15O8, charge -1, SMILES COC1=C2C3=C(C(=O)CC3)C(=O)OC2=C(C(C=O)C(O)CO)C([O-])=C1
- Aflatoxin B1 dialdehyde (MNXM735521; keggC:C19589), C17H14O8, charge 0, SMILES COC1=C2C3=C(C(=O)CC3)C(=O)OC2=C([C@@H](C=O)[C@@H](O)C=O)C(O)=C1

The same reaction in each source database:
- KEGG: Aflatoxin B1 dialdehyde <=> alpha-(1,2-Dihydroxyethyl)-1,2,3,4-tetrahydro-7-hydroxy-9-methoxy-3,4-dioxocyclopenta[c][1]benzopyran-6-acetaldehyde
- ModelSEED: 2 H+ + Aflatoxin B1 dialdehyde = alpha-(1,2-Dihydroxyethyl)-1,2,3,4-tetrahydro-7-hydroxy-9-methoxy-3,4-dioxocyclopenta[c][1]benzopyran-6-acetaldehyde

Names: R09413

Source identifiers: KEGG R09413, ModelSEED rxn16250
MetaNetX MNXR112837
